Rps15a: innate immunity interactions
Curated in InnateDB. Organism: Mus musculus.

Eed interacts with Rps15a (physical association). coimmunoprecipitation, stem cell, embryo, PMID 24457600; affinity chromatography technology, PMID 24457600